Lysine degradation

Source: MetaCrop pathway diagram (crop plants)

Processes:
1. NAD+ [mitochondrion] + dihydrolipoylprotein [mitochondrion] <=> NADH [mitochondrion] + lipoylprotein [mitochondrion] + H+ [mitochondrion]
   catalysed by: dihydrolipoyl dehydrogenase (EC 1.8.1.4) [mitochondrion]
2. L-lysine [cytosol] + NADPH [cytosol] + 2-oxoglutarate [cytosol] + 5 H+ [cytosol] => H2O [cytosol] + N6-(L-1,3-dicarboxypropyl)- L-lysine [cytosol] + NADP+ [cytosol]
   catalysed by: saccharopine dehydrogenase (NADP(+), L-lysine-forming) (EC 1.5.1.8) [cytosol]
3. N6-(L-1,3-dicarboxypropyl)- L-lysine [cytosol] + H2O [cytosol] + NAD+ [cytosol] <=> NADH [cytosol] + L-glutamate [cytosol] + 2-aminoadipate 6-semialdehyde [cytosol] + 6 H+ [cytosol]
   catalysed by: saccharopine dehydrogenase (NAD(+), L-glutamate-forming) (EC 1.5.1.9) [cytosol]
4. NAD+ [cytosol] + H2O [cytosol] + 2-aminoadipate 6-semialdehyde [cytosol] => NADH [cytosol] + L-alpha- Aminoadipate [cytosol] + H+ [cytosol]
   catalysed by: L-aminoadipate-semialdehyde dehydrogenase (EC 1.2.1.31) [cytosol]
5. L-alpha- Aminoadipate [cytosol] + 2-oxoglutarate [cytosol] <=> L-glutamate [cytosol] + 2-oxo- adipate [cytosol]
   catalysed by: 2-aminoadipate transaminase (EC 2.6.1.39) [cytosol]
6. 2-oxo- adipate [cytosol] => 2-oxo- adipate [mitochondrion]
   catalysed by: 2-oxoadipate transport [membrane]
7. 2-oxo- adipate [mitochondrion] + lipoylprotein [mitochondrion] => CO2 [mitochondrion] + S-glutaryl- dihydrolipoylprotein [mitochondrion]
   catalysed by: oxoglutarate dehydrogenase (succinyl-transferring) (EC 1.2.4.2) [mitochondrion]
8. CoA [mitochondrion] + S-glutaryl- dihydrolipoylprotein [mitochondrion] => glutaryl-CoA [mitochondrion] + dihydrolipoylprotein [mitochondrion]
   catalysed by: dihydrolipoyllysine-residue succinyltransferase (EC 2.3.1.61) [mitochondrion]
9. glutaryl-CoA [mitochondrion] => glutaryl- CoA [cytosol]
   catalysed by: glutaryl-CoA transport [membrane]
10. glutaryl- CoA [cytosol] => glutaryl- CoA [peroxisome]
   catalysed by: CTS [membrane]
11. FAD [peroxisome] + glutaryl- CoA [peroxisome] => CO2 [peroxisome] + crotonyl- CoA [peroxisome] + FADH2 [peroxisome]
   catalysed by: EC 1.3.99.7 (now EC 1.3.8.6) [peroxisome]
12. H2O [peroxisome] + crotonyl- CoA [peroxisome] => (S)-3-hydroxyacyl- CoA [peroxisome]
   catalysed by: 3-hydroxybutyryl-CoA dehydratase (EC 4.2.1.55) [peroxisome]
13. (S)-3-hydroxyacyl- CoA [peroxisome] + NAD+ [peroxisome] <=> H+ [peroxisome] + NADH [peroxisome] + acetoacetyl- CoA [peroxisome]
   catalysed by: 3-hydroxyacyl-CoA dehydrogenase (EC 1.1.1.35) [peroxisome]
14. CoA [peroxisome] + acetoacetyl- CoA [peroxisome] <=> 2 acetyl-CoA [peroxisome]
   catalysed by: acetyl-CoA C-acetyltransferase (EC 2.3.1.9) [peroxisome]
15. H+ [plastid] + L-lysine [plastid] => CO2 [plastid] + cadaverine [plastid]
   catalysed by: lysine decarboxylase (EC 4.1.1.18) [plastid]
